# RPL10
Type: protein
Organism: Homo sapiens
Identifier: P27635
Protein name: Large ribosomal subunit protein uL16

Targets:
1. RPL10 down-regulates JUN by binding. PMID 12138090
2. RPL10 down-regulates YES1 by binding. PMID 12138090
3. RPL10 is a component of 60S cytosolic large ribosomal subunit (complex). PMID 25901680